Alternate Carbon Metabolism in Streptomyces coelicolor A3(2)
Subsystem of Sco-GEM, a genome-scale metabolic model of Streptomyces coelicolor A3(2). It holds 105 reactions and 135 genes.
The model file names no subsystems; reactions are grouped by the subsystem or pathway that their identifiers have in BiGG, VMH, KEGG or MetaCyc, so a group may be only a fragment of its pathway.

reaction | equation | compartment | EC | gene rule | PMID
3HCINNMH: 3-hydroxy-trans-cinnamate hydroxylase | 3-hydroxy-trans-cinnamate + H+ + Nicotinamide adenine dinucleotide - reduced + O2 → 2,3-dihydroxy-trans-cinnamate + H2O + Nicotinamide adenine dinucleotide | cytoplasm | 1.14.13.127 | G_SCO5773 | -
3HPPPNH: 3-(3-hydroxyphenyl)propanoate hydroxylase | 3-(3-hydroxyphenyl)propanoate + H+ + Nicotinamide adenine dinucleotide - reduced + O2 → 3-(2,3-dihydroxyphenyl)propanoate + H2O + Nicotinamide adenine dinucleotide | cytoplasm | 1.14.13.127 | G_SCO5773 | -
5DGLCNR: 5-dehydro-D-gluconate reductase | 5-Dehydro-D-gluconate + H+ + Nicotinamide adenine dinucleotide phosphate - reduced ⇌ D-Gluconate + Nicotinamide adenine dinucleotide phosphate | cytoplasm | 1.1.1.69 | SCI30A.02 | -
GNK: gluconokinase | ATP + D-Gluconate → 6-Phospho-D-gluconate + ADP + H+ | cytoplasm | 2.7.1.12 | SCI52.21 | -
ACM6PH: N-acetylmuramate 6-phosphate hydrolase | N-acetylmuramate 6-phosphate + H2O ⇌ N-Acetyl-D-glucosamine 6-phosphate + D-Lactate | cytoplasm | 4.2.1.126 | murQ | -
AGDC: N-acetylglucosamine-6-phosphate deacetylase | N-Acetyl-D-glucosamine 6-phosphate + H2O ⇌ Acetate + D-Glucosamine 6-phosphate | cytoplasm | 3.5.1.25 | SCD95A.17c | -
G6PDA: glucosamine-6-phosphate deaminase | D-Glucosamine 6-phosphate + H2O → D-Fructose 6-phosphate + Ammonium | cytoplasm | 3.5.99.6 | nagB | -
MAN6PI: mannose-6-phosphate isomerase | D-Mannose 6-phosphate ⇌ D-Fructose 6-phosphate | cytoplasm | 5.3.1.8 | SCO3025 | -
ADNUC: adenosine hydrolase | Adenosine + H2O → Adenine + D-Ribose | cytoplasm | 3.2.2.8 | SCH63.26 | -
CYTDH: Cytidine hydrolase | Cytidine + H2O ⇌ Cytosine + D-Ribose | cytoplasm | 3.2.2.8 | SCH63.26 | -
RBK: ribokinase | ATP + D-Ribose → ADP + H+ + alpha-D-Ribose 5-phosphate | cytoplasm | 2.7.1.15 | SCC57A.19 | -
PPM: phosphopentomutase | alpha-D-Ribose 1-phosphate ⇌ alpha-D-Ribose 5-phosphate | cytoplasm | 5.4.2.2 | pgm | -
ALCD19: alcohol dehydrogenase (glycerol) | D-Glyceraldehyde + H+ + Nicotinamide adenine dinucleotide - reduced → Glycerol + Nicotinamide adenine dinucleotide | cytoplasm | 1.1.1.72 | SCJ12.11c or SCO0259 or 2SC7G11.24 or SC9H11.16c. | -
GLYCDx: Glycerol dehydrogenase | Glycerol + Nicotinamide adenine dinucleotide ⇌ Dihydroxyacetone + H+ + Nicotinamide adenine dinucleotide - reduced | cytoplasm | 1.1.1.6 | SC6A5.03 | -
DHAPT: dihydroxyacetone kinase | Dihydroxyacetone + Phosphoenolpyruvate → Dihydroxyacetone phosphate + Pyruvate | cytoplasm | 2.7.1.121 | G_SCO7072 or G_SCO7073 | -
D5KGPA: 5-dehydro-2-deoxyphosphogluconate aldolase | 5-dehydro-2-deoxy-D-gluconate 6-phosphate ⇌ Dihydroxyacetone phosphate + Malonate semialdehyde | cytoplasm | 4.1.2.29 | - | -
FCLPA: L-fuculose-phosphate aldolase;fuculose-1-phosphate aldolase | L-fuculose1-phosphate ⇌ Dihydroxyacetone phosphate + L-Lactaldehyde | cytoplasm | 4.1.2.17 | G_SCO1844 | -
G3PD2: glycerol-3-phosphate dehydrogenase (NADP) | Glycerol 3-phosphate + Nicotinamide adenine dinucleotide phosphate ⇌ Dihydroxyacetone phosphate + H+ + Nicotinamide adenine dinucleotide phosphate - reduced | cytoplasm | 1.1.1.94 | gpsA | -
RMPA: Rhamnulose-1-phosphate aldolase | L-Rhamnulose 1-phosphate ⇌ Dihydroxyacetone phosphate + L-Lactaldehyde | cytoplasm | 4.1.2.19 | G_SCO0813 | -
TGBPA: Tagatose-bisphosphate aldolase | D-Tagatose 1,6-biphosphate ⇌ Dihydroxyacetone phosphate + Glyceraldehyde 3-phosphate | cytoplasm | 4.1.2.40 | agaZ and agaY | -
DRPA: deoxyribose-phosphate aldolase | 2-Deoxy-D-ribose 5-phosphate ⇌ Acetaldehyde + Glyceraldehyde 3-phosphate | cytoplasm | 4.1.2.4 | SCK13.06c | -
ALDD2x: aldehyde dehydrogenase (acetaldehyde, NAD) | Acetaldehyde + H2O + Nicotinamide adenine dinucleotide → Acetate + 2 H+ + Nicotinamide adenine dinucleotide - reduced | cytoplasm | 1.2.1.3 | SCO1174 or SCI30A.27c or SCE9.27c or SCK13.05c or SC5H4.03 | -
LCADi: lactaldehyde dehydrogenase | H2O + L-Lactaldehyde + Nicotinamide adenine dinucleotide → 2 H+ + L-Lactate + Nicotinamide adenine dinucleotide - reduced | cytoplasm | 1.2.1.22 | SCE65.22 | -
GLCRAL: 5-dehydro-4-deoxyglucarate aldolase | 5-Dehydro-4-deoxy-D-glucarate ⇌ 2-Hydroxy-3-oxopropanoate + Pyruvate | cytoplasm | 4.1.2.20 | - | -
HPYRI: hydroxypyruvate isomerase | Hydroxypyruvate ⇌ 2-Hydroxy-3-oxopropanoate | cytoplasm | 5.3.1.22 | SC2G5.27c | -
TRSARr: tartronate semialdehyde reductase | 2-Hydroxy-3-oxopropanoate + H+ + Nicotinamide adenine dinucleotide - reduced → (R)-Glycerate + Nicotinamide adenine dinucleotide | cytoplasm | 1.1.1.60 | SC2G5.26c | -
GLYK: glycerol kinase | ATP + Glycerol → ADP + Glycerol 3-phosphate + H+ | cytoplasm | 2.7.1.30 | glpK or SCO1660 or SC8F11.30 | -
ALDD19xr: aldehyde dehydrogenase (phenylacetaldehyde, NAD) | H2O + Nicotinamide adenine dinucleotide + Phenylacetaldehyde → 2 H+ + Nicotinamide adenine dinucleotide - reduced + Phenylacetic acid | cytoplasm | 1.2.1.39 | SCI35.34c | -
PACCOAL: phenylacetate-CoA ligase | ATP + Coenzyme A + Phenylacetic acid → AMP + Phenylacetyl-CoA + Diphosphate | cytoplasm | 6.2.1.30 | SCO7469 | -
PACCOAE: ring 1,2-phenylacetyl-CoA epoxidase (NADPH) | H+ + Nicotinamide adenine dinucleotide phosphate - reduced + O2 + Phenylacetyl-CoA → H2O + Nicotinamide adenine dinucleotide phosphate + Ring 1,2-epoxyphenylacetyl-CoA | cytoplasm | 1.14.13.149 | paaA and paaB and SCO7473 and SCO7474 and SCBAC17A6.08 | -
REPHACCOAI: ring 1,2-epoxyphenylacetyl-CoA isomerase (oxepin-CoA forming) | Ring 1,2-epoxyphenylacetyl-CoA ⇌ 2-oxepin-2(3H)-ylideneacetyl-CoA | cytoplasm | 5.3.3.18 | SCP8.07c | -
ARAI: L-arabinose isomerase | L-Arabinose ⇌ L-Ribulose | cytoplasm | 5.3.1.4 | - | -
RBK_L1: L-ribulokinase (L-ribulose) | ATP + L-Ribulose → ADP + H+ + L-Ribulose 5-phosphate | cytoplasm | 2.7.1.16 | - | -
RBP4E: L-ribulose-phosphate 4-epimerase | L-Ribulose 5-phosphate ⇌ D-Xylulose 5-phosphate | cytoplasm | 5.1.3.4 | - | -
X5PL3E: L-xylulose 5-phosphate 3-epimerase | L-Xylulose 5-phosphate ⇌ L-Ribulose 5-phosphate | cytoplasm | 5.1.3.22 | - | -
ARGDr: Arginine Deiminase | L-Arginine + H2O → L-Citrulline + Ammonium | cytoplasm | 3.5.3.6 | SCO0613 or SCO5975 | -
D5KGK: 5-dehydro-2-deoxygluconokinase | ATP + 2-Deoxy-5-keto-D-gluconic acid → ADP + 5-dehydro-2-deoxy-D-gluconate 6-phosphate + H+ | cytoplasm | 2.7.1.92 | SC8F11.04c | -
DRBK: Deoxyribokinase | ATP + Deoxyribose → 2-Deoxy-D-ribose 5-phosphate + ADP + H+ | cytoplasm | 2.7.1.15 | SCC57A.19 | -
PPM2: phosphopentomutase 2 (deoxyribose) | 2-Deoxy-D-ribose 1-phosphate ⇌ 2-Deoxy-D-ribose 5-phosphate | cytoplasm | 5.4.2.7 | pgm | -
DTARTD: D(-)-tartrate dehydratase | D-tartrate → H2O + Oxaloacetate | cytoplasm | 4.2.1.81 | SCO5044 | -
FRUK: fructose-1-phosphate kinase | ATP + D-Fructose 1-phosphate → ADP + D-Fructose 1,6-bisphosphate + H+ | cytoplasm | 2.7.1.56 | SCE22.14c | -
GALCTD: galactarate dehydratase;D-galactarate dehydratase | galactarate → 5-Dehydro-4-deoxy-D-glucarate + H2O | cytoplasm | 4.2.1.42 | G_SCO0347 or G_SCO0358 or G_SCO3480 or G_SCO7415 | -
GALCTND: galactonate dehydratase | D-Galactonate → 2-Dehydro-3-deoxy-D-galactonate + H2O | cytoplasm | 4.2.1.6 | SC4A7.29 or SCE65.11c | -
DDGALK: 2-dehydro-3-deoxygalactonokinase | 2-Dehydro-3-deoxy-D-galactonate + ATP → 2-dehydro-3-deoxy-D-galactonate6-phosphate + ADP + H+ | cytoplasm | 2.7.1.178, 2.7.1.58 | SCO4988 | -
GALKr: ATP:alpha-D-galactose 1-phosphotransferase | ATP + alpha-D-Galactose → ADP + alpha-D-Galactose 1-phosphate + H+ | cytoplasm | 2.7.1.6 | SCO3136 | -
UGLT: UDPglucose--hexose-1-phosphate uridylyltransferase | alpha-D-Galactose 1-phosphate + UDPglucose ⇌ D-Glucose 1-phosphate + UDPgalactose | cytoplasm | 2.7.7.12 | SCO3138 | -
MLTP1: Maltodextrin phosphorylase (maltopentaose) | Maltopentaose + Phosphate ⇌ D-Glucose 1-phosphate + Maltotetraose | cytoplasm | 2.4.1.1 | SCO5444 | -
MLTP2: Maltodextrin phosphorylase (maltohexaose) | Maltohexaose + Phosphate ⇌ D-Glucose 1-phosphate + Maltopentaose | cytoplasm | 2.4.1.1 | SCO5444 | -
MLTP3: Maltodextrin phosphorylase (maltoheptaose) | Maltoheptaose + Phosphate ⇌ D-Glucose 1-phosphate + Maltohexaose | cytoplasm | 2.4.1.1 | SCO5444 | -
PGMT: phosphoglucomutase | D-Glucose 1-phosphate ⇌ D-Glucose 6-phosphate | cytoplasm | 5.4.2.2 | pgm | -
TRE6PS: alpha,alpha-trehalose-phosphate synthase (UDP-forming) | D-Glucose 6-phosphate + UDPglucose ⇌ H+ + alpha,alpha'-Trehalose 6-phosphate + UDP | cytoplasm | 2.4.1.15 | SCD95A.23c | -
TRE6PH: trehalose-6-phosphate hydrolase | H2O + alpha,alpha'-Trehalose 6-phosphate → D-Glucose 6-phosphate + D-Glucose | cytoplasm | 3.2.1.93 | aglA or SCO2228 or SCH63.27 | -
GALS3: a-galactosidase (melibiose) | H2O + Melibiose ⇌ D-Galactose + D-Glucose | cytoplasm | 3.2.1.22 | SCF85.02 or SCO0284 or SCF11.21 | -
LACZ: b-galactosidase | H2O + Lactose ⇌ D-Galactose + D-Glucose | cytoplasm | 3.2.1.23 | SCF81.25c or SCE65.15c or SC5H4.13 or SC3A7.15 or SC9B5.24 or SC6D11.03c | -
GLCATr: D-glucose O-acetyltransferase | Acetyl-CoA + D-Glucose ⇌ 6-Acetyl-D-glucose + Coenzyme A | cytoplasm | 2.3.1.79 | SCBAC25F8.11c | -
XYLI2: xylose isomerase | D-Glucose ⇌ D-Fructose | cytoplasm | 5.3.1.5 | SCO1169 | -
HEX7: hexokinase (D-fructose:ATP) | ATP + D-Fructose → ADP + D-Fructose 6-phosphate + H+ | cytoplasm | 2.7.1.4 | SCC54.17 | -
TRE6PP: trehalose-phosphatase | H2O + alpha,alpha'-Trehalose 6-phosphate → Phosphate + Trehalose | cytoplasm | 3.1.3.12 | SCD95A.21 | -
MTI: maltose trehalose isomerase | Trehalose ⇌ Maltose | cytoplasm | 5.4.99.16 | SC6A11.18c or SC4G10.13c | -
AMALT1: Amylomaltase (maltotriose) | Maltose + Maltotriose → D-Glucose + Maltotetraose | cytoplasm | 2.4.1.25 | SC8E4A.19c | -
AMALT2: Amylomaltase (maltotetraose) | Maltose + Maltotetraose → D-Glucose + Maltopentaose | cytoplasm | 2.4.1.25 | SC8E4A.19c | -
AMALT3: Amylomaltase (maltopentaose) | Maltose + Maltopentaose → D-Glucose + Maltohexaose | cytoplasm | 2.4.1.25 | SC8E4A.19c | -
AMALT4: Amylomaltase (maltohexaose) | Maltose + Maltohexaose → D-Glucose + Maltoheptaose | cytoplasm | 2.4.1.25 | SC8E4A.19c | -
MLTG5: Maltodextrin glucosidase (maltoheptaose) | H2O + Maltoheptaose → D-Glucose + Maltohexaose | cytoplasm | 3.2.1.20 | SC1A8A.14 or SCO2228 or SCH63.27 or aglA | -
MLTG4: Maltodextrin glucosidase (maltohexaose) | H2O + Maltohexaose → D-Glucose + Maltopentaose | cytoplasm | 3.2.1.20 | SC1A8A.14 or SCO2228 or SCH63.27 or aglA | -
MLTG3: Maltodextrin glucosidase (maltopentaose) | H2O + Maltopentaose → D-Glucose + Maltotetraose | cytoplasm | 3.2.1.20, 3.2.1.74 | SC1A8A.14 or SCO2228 or SCH63.27 or aglA | -
MLTG2: Maltodextrin glucosidase (maltotetraose) | H2O + Maltotetraose → D-Glucose + Maltotriose | cytoplasm | - | SC1A8A.14 or SCO2228 or SCH63.27 or aglA | -
MLTG1: Maltodextrin glucosidase (maltotriose) | H2O + Maltotriose → D-Glucose + Maltose | cytoplasm | 3.2.1.20 | SC1A8A.14 or SCO2228 or SCH63.27 or aglA | -
MALTATr: maltose O-acetyltransferase | Acetyl-CoA + Maltose ⇌ Acetyl-maltose + Coenzyme A | cytoplasm | 2.3.1.79 | SCBAC25F8.11c | -
UDPG4E: UDPglucose 4-epimerase | UDPglucose ⇌ UDPgalactose | cytoplasm | 5.1.3.2 | SCO2988 or SCO3137 or SCE68.24c or SCH22A.17 | -
GLCRD: glucarate dehydratase | D-Glucarate → 5-Dehydro-4-deoxy-D-glucarate + H2O | cytoplasm | 4.2.1.40 | SCC77.09c or SCO7570 | -
HEX4: hexokinase (D-mannose:ATP) | ATP + D-Mannose → ADP + H+ + D-Mannose 6-phosphate | cytoplasm | 2.7.1.7 | - | -
PMANM: phosphomannomutase | D-Mannose 1-phosphate ⇌ D-Mannose 6-phosphate | cytoplasm | 5.4.2.8 | manB or SCK13.08c or SC1A8A.08c | -
HPYRRx: hydroxypyruvate reductase;hydroxypyruvate reductase Me (NADH) | H+ + Hydroxypyruvate + Nicotinamide adenine dinucleotide - reduced → (R)-Glycerate + Nicotinamide adenine dinucleotide | cytoplasm | 1.1.1.81 | G_SCO2696 | -
HPYRRy: hydroxypyruvate reductase;hydroxypyruvate reductase Me (NADPH) | H+ + Hydroxypyruvate + Nicotinamide adenine dinucleotide phosphate - reduced → (R)-Glycerate + Nicotinamide adenine dinucleotide phosphate | cytoplasm | 1.1.1.81 | G_SCO2696 | -
IDOND: L-idonate 5-dehydrogenase | 5-Dehydro-D-gluconate + H+ + Nicotinamide adenine dinucleotide - reduced ⇌ L-Idonate + Nicotinamide adenine dinucleotide | cytoplasm | 1.1.1.264 | SCI30A.03 | -
IDOND2: L-idonate 5-dehydrogenase (NADP) | 5-Dehydro-D-gluconate + H+ + Nicotinamide adenine dinucleotide phosphate - reduced ⇌ L-Idonate + Nicotinamide adenine dinucleotide phosphate | cytoplasm | 1.1.1.264 | SCI30A.03 | -
LYXI: Lyxose isomerase | L-Lyxose ⇌ L-Xylulose | cytoplasm | 5.3.1.- | SCF43A.02 | -
MMM: methylmalonyl-CoA mutase | Succinyl-CoA ⇌ (R)-Methylmalonyl-CoA | cytoplasm | 5.4.99.2 | (SCO4800 or SC3D9.01) and (SCO4869 or mutA or SCO4515) | -
MME: methylmalonyl-CoA epimerase | (R)-Methylmalonyl-CoA ⇌ (S)-Methylmalonyl-CoA | cytoplasm | 5.1.99.1 | SC8F4.02c | -
MNNH: D-mannonate dehydratase | D-mannonate → 2-Dehydro-3-deoxy-D-gluconate + H2O | cytoplasm | 4.2.1.8 | G_SCO7629 | -
DDGLK: 2-dehydro-3-deoxygluconokinase | 2-Dehydro-3-deoxy-D-gluconate + ATP → 2-Dehydro-3-deoxy-D-gluconate 6-phosphate + ADP + H+ | cytoplasm | 2.7.1.45 | SCE65.10c or SCM2.04c or SCE65.30c or SCO4988 | -
OXDHCOAT: 3-oxo-5,6-dehydrosuberyl-CoA thiolase | 3-oxo-5,6-dehydrosuberyl-CoA + Coenzyme A → 2,3-dehydroadipyl-CoA + Acetyl-CoA | cytoplasm | 2.3.1.223 | SCP8.07c and (SCO6701 or pcaF or SCE25.20 or SC5F2A.14) | -
DHACOAH: 2,3-dehydroadipyl-CoA hydratase | 2,3-dehydroadipyl-CoA + H2O ⇌ (3S)-3-Hydroxyadipyl-CoA | cytoplasm | 4.2.1.17 | SC5F2A.15 or SCD10.16 | -
HADPCOADH3: 3-hydroxyadipyl-CoA dehydrogenase (NAD+) | (3S)-3-Hydroxyadipyl-CoA + Nicotinamide adenine dinucleotide ⇌ H+ + Nicotinamide adenine dinucleotide - reduced + 3-Oxoadipyl-CoA | cytoplasm | 1.1.1.35 | SC5F2A.15 or SCBAC19F3.11 or SCI35.13 or SCH69.04c or 2SC6G5.29 or SCO6475 | -
PFK_2: Phosphofructokinase | ATP + D-Tagatose 6-phosphate → ADP + H+ + D-Tagatose 1,6-biphosphate | cytoplasm | 2.7.1.144 | SCO1214 or SCO2119 or SCO5426 or SCE22.14c or SCO4283 | -
PGLYCP: 2-phosphoglycerate phosphatase;phosphoglycolate phosphatase; | 2-phosphoglycolate + H2O → Glycolate + Phosphate | cytoplasm | 3.1.3.18 | G_SCO4323 | -
GLYCTO2: (S)-2-hydroxy-acid oxidase | Glycolate + Ubiquinone → Glyoxylate + ubiquinol-8 | cytoplasm | 1.1.3.15 | SCE19A.25c or SCE63.05 | -
GLYCTO3: Glycolate oxidase | Glycolate + Menaquinone 9 → Glyoxylate + Menaquinol 9 | cytoplasm | - | SCE19A.25c | -
PPPNDO: 3-phenylpropionate dioxygenase | H+ + Nicotinamide adenine dinucleotide - reduced + O2 + 3-phenylpropanoate → 3-(5,6-dihydroxycyclohexa-1,3-dien-1-yl)propanoate + Nicotinamide adenine dinucleotide | cytoplasm | 1.14.12.19 | G_SCO1923 or G_SCO2106 or G_SCO2469 or G_SCO6039 or G_SCO7117 | -
PTA2: Phosphate acetyltransferase | Phosphate + Propanoyl-CoA ⇌ Coenzyme A + Propanoyl phosphate | cytoplasm | 2.3.1.8 | SCO5425 | -
PPAKr: Propionate kinase | ADP + Propanoyl phosphate → ATP + Propionate (n-C3:0) | cytoplasm | 2.7.2.1 | SCO5424 | -
RMI: L-rhamnose isomerase | L-Rhamnose ⇌ L-Rhamnulose | cytoplasm | 5.3.1.14 | SCF43A.02 | -
RMK: rhamnulokinase | ATP + L-Rhamnulose → ADP + H+ + L-Rhamnulose 1-phosphate | cytoplasm | 2.7.1.5 | SCF43A.04 | -
SUCR: sucrose hydrolyzing enzyme | H2O + Sucrose → D-Fructose + D-Glucose | cytoplasm | 3.2.1.20 | SC1A8A.14 or SCO2228 or SCH63.27 or aglA | -
TAUDO: Taurine dioxygenase | 2-Oxoglutarate + O2 + Taurine → Aminoacetaldehyde + CO2 + H+ + Sulfite + Succinate | cytoplasm | 1.14.11.17 | SCBAC17A6.40c or SC9H11.11 | -
URIH: Uridine hydrolase | H2O + Uridine → D-Ribose + Uracil | cytoplasm | 3.2.2.3 | SCH63.26 | -
VOR1b: 3-methyl-2-oxobutanoate dehydrogenase (lipoamide) | 4-Methyl-2-oxopentanoate + Coenzyme A + 2 Oxidized ferredoxin ⇌ CO2 + 2 Reduced ferredoxin + H+ + Isovaleryl-CoA | cytoplasm | 1.2.7.7 | - | -
VOR2b: 3-methyl-2-oxobutanoate dehydrogenase (lipoamide) | 3-Methyl-2-oxobutanoate + Coenzyme A + 2 Oxidized ferredoxin ⇌ CO2 + 2 Reduced ferredoxin + H+ + Isobutyryl-CoA | cytoplasm | 1.2.7.7 | - | -
VOR3b: 3-methyl-2-oxobutanoate dehydrogenase (lipoamide) | (S)-3-Methyl-2-oxopentanoate + Coenzyme A + 2 Oxidized ferredoxin ⇌ 2-Methylbutanoyl-CoA + CO2 + 2 Reduced ferredoxin + H+ | cytoplasm | 1.2.7.7 | - | -
MBCOAi: acyl-CoA dehydrogenase (Isovaleryl-CoA) | Flavin adenine dinucleotide oxidized + Isovaleryl-CoA → 3-Methylbut-2-enoyl-CoA + Flavin adenine dinucleotide reduced | cytoplasm | 1.3.8.7 | SCI30A.11 or SCO2774 or SCO6787 | -
XYLI1: xylose isomerase | D-Xylose ⇌ D-Xylulose | cytoplasm | 5.3.1.5 | SCO1169 | -
XYLK: xylulokinase | ATP + D-Xylulose → ADP + H+ + D-Xylulose 5-phosphate | cytoplasm | 2.7.1.17 | SCO1170 or SCO2462 | -
FORCT: Formyl-CoA Transferase | Formyl-CoA + Oxalate ⇌ Formate + Oxalyl-CoA | cytoplasm | 2.8.3.16 | SCO6583 | -
OXCDC: Oxalyl-CoA decarboxylase | H+ + Oxalyl-CoA → CO2 + Formyl-CoA | cytoplasm | 4.1.1.8 | SCO6584 | -